E3 ubiquitin ligase: TRIM17 (tripartite motif containing 17)
Species: Homo sapiens
Database: UbiBrowser, known E3 ligase substrates
Description: E3 family: RING

Substrates (4):
- IRF3 (interferon regulatory factor 3): Here we show that the E3 ubiquitin ligase RBCC protein interacting with PKC1 (RBCK1) catalyzes the ubiquitination and degradation of IRF3; PMID 18711448
- ZSCAN21 (zinc finger and SCAN domain containing 21): The E3 Ubiquitin Ligases TRIM17 and TRIM41 Modulate alpha-Synuclein Expression by Regulating ZSCAN21; PMID 30485814
- MCL1 (MCL1 apoptosis regulator, BCL2 family member): PMID 22976837
- TRIM17 (tripartite motif containing 17): PMID 22199232
